Reaction: UDP-N-acetyl-D-galactosamine + G00157 <=> UDP + G00158
KEGG reaction R05929

[Equation]
UDP-N-acetyl-D-galactosamine + G00157 <=> UDP + G00158

[Pathways]
  Glycosaminoglycan biosynthesis - chondroitin sulfate / dermatan sulfate (map00532)
  Metabolic pathways (map01100)

[Modules]
  Glycosaminoglycan biosynthesis, chondroitin sulfate backbone (M00058)

[Enzymes]
  glucuronylgalactosylproteoglycan 4-beta-N-acetylgalactosaminyltransferase (EC 2.4.1.174)

[Orthologs]
  chondroitin sulfate N-acetylgalactosaminyltransferase 1/2 (CSGALNACT1_2, K00746): human CSGALNACT2, CSGALNACT1

[Cross-references]
  RHEA: 23467
